Reaction class: O1a-O2a:*-S4a:C1a-C1a
KEGG reaction class RC00462 (atom-type changes at the reaction centre, the different atoms and the matched atoms)

Substrate-product pairs:
  Methanol / Monomethyl sulfate

Reactions:
  Monomethyl sulfate + H2O <=> Methanol + Sulfate (R01145)
